Caption: Protective effect of adiponectin on the myocardium and its mechanism. Adiponectin inhibits oxidative/nitrative stress, cardiac hypertrophy, and interstitial fibrosis to protect the heart. Adiponectin increases PGE2 synthesis and inhibits TNF-α production through the COX-2pathway to decrease cardiac hypertrophy and myocardial injury. Adiponectin also decreases myocardial cell apoptosis and increases cardiac fatty acid oxidation through the AMPK pathway.
Paper: Adiponectin and metabolic cardiovascular diseases: Therapeutic opportunities and challenges. Xiaotian Lei, et al. Genes Dis. 2023 Jul;10(4):1525-1536. PMC10311114, F3
Pathway figure: Adiponectin and metabolic cardiovascular diseases: Therapeutic opportunities and challenges
